Reaction: Palmitoyl-[(hydroxy)phthioceranic acid synthase] (MNXM1089643) + 8 (S)-methylmalonyl-CoA (MNXM1107904) + 24 H(+) (MNXM1) + 16 NADPH (MNXM738702) = 8 CO2 (MNXM13) + 16 NADP(+) (MNXM5) + 8 CoA (MNXM727276) + C40-Phthioceranyl-[(hydroxy)phthioceranic acid synthase] (MNXM743706) + 8 H2O (WATER)
Mass and charge balanced.
Compounds:
- Palmitoyl-[(hydroxy)phthioceranic acid synthase] (MNXM1089643; keggC:C22124), C20H36N2O3S*2, charge 0, SMILES [*]NC(=O)[C@H](CSC(=O)CCCCCCCCCCCCCCC)NC([*])=O
- (S)-methylmalonyl-CoA (MNXM1107904; chebi:57327), C25H35N7O19P3S, charge -5, SMILES C[C@@H](C(=O)[O-])C(=O)SCCNC(=O)CCNC(=O)[C@H](O)C(C)(C)COP(=O)([O-])OP(=O)([O-])OC[C@H]1O[C@@H](N2C=NC3=C2N=CN=C3N)[C@H](O)[C@@H]1OP(=O)([O-])[O-]
- H(+) (MNXM1; mnx:PROTON), H, charge 1, SMILES [H+]
- NADPH (MNXM738702; chebi:57783), C21H26N7O17P3, charge -4, SMILES NC(=O)C1=CN([C@@H]2O[C@H](COP(=O)([O-])OP(=O)([O-])OC[C@H]3O[C@@H](N4C=NC5=C4N=CN=C5N)[C@H](OP(=O)([O-])[O-])[C@@H]3O)[C@@H](O)[C@H]2O)C=CC1
- CO2 (MNXM13; chebi:16526), CO2, charge 0, SMILES O=C=O
- NADP(+) (MNXM5; chebi:58349), C21H25N7O17P3, charge -3, SMILES NC(=O)C1=CC=C[N+]([C@@H]2O[C@H](COP(=O)([O-])OP(=O)([O-])OC[C@H]3O[C@@H](N4C=NC5=C4N=CN=C5N)[C@H](OP(=O)([O-])[O-])[C@@H]3O)[C@@H](O)[C@H]2O)=C1
- CoA (MNXM727276; chebi:57287), C21H32N7O16P3S, charge -4, SMILES CC(C)(COP(=O)([O-])OP(=O)([O-])OC[C@H]1O[C@@H](N2C=NC3=C2N=CN=C3N)[C@H](O)[C@@H]1OP(=O)([O-])[O-])[C@@H](O)C(=O)NCCC(=O)NCCS
- C40-Phthioceranyl-[(hydroxy)phthioceranic acid synthase] (MNXM743706; keggC:C22125), C44H84N2O3S*2, charge 0, SMILES [*]NC(=O)[C@H](CSC(=O)[C@@H](C)C[C@@H](C)C[C@@H](C)C[C@@H](C)C[C@@H](C)C[C@@H](C)C[C@@H](C)C[C@@H](C)CCCCCCCCCCCCCCCC)NC([*])=O
- H2O (WATER; mnx:WATER), H2O, charge 0, SMILES [H]O[H]

The same reaction in each source database:
- KEGG: 8 (S)-Methylmalonyl-CoA + Palmitoyl-[(hydroxy)phthioceranic acid synthase] + 16 NADPH + 16 H+ <=> 8 CoA + C40-Phthioceranyl-[(hydroxy)phthioceranic acid synthase] + 16 NADP+ + 8 CO2 + 8 H2O

Names: (S)-methylmalonyl-CoA:palmitoyl-[(hydroxy)phthioceranic acid synthase] methylmalonyltransferase (phthioceranyl-[(hydroxy)phthioceranic acid synthase]-forming); phthioceranic/hydroxyphthioceranic acid synthase
EC numbers: 2.3.1.287 (phthioceranic/hydroxyphthioceranic acid synthase)
Source identifiers: KEGG R12380
MetaNetX MNXR163811
